Text mining of the figure suggests these Homo sapiens genes: BMAL1, CLOCK, NPAS2, DBP, DAP
Text mining of the figure suggests these Mus musculus genes: Bmal1, Clock, Npas2, Dbp, Dap

Caption: Circadian clock transcription‐translation feedback loops. In primary TTFL, phosphorylated BMAL1:CLOCK/NPAS2 is translocated into the nucleus and initiates the transcription of related genes by binding to the promoter regions E‐box (5′‐CACGTG‐3′) of several genes, including the core clock genes Cryptochrome (CRYs), Period (PERs), REV‐ERBs and retinoic acid receptor‐related orphan receptors (RORs). The PER and CRY proteins accumulate in the cytoplasm, enter the nucleus and inhibit the transcription and phosphorylation of BMAL1 and CLOCK. Consequently, further production of clock proteins in inhibited. In another feedback pathway, RORs and REV‐ERBs proteins competitively bind to ROR elements (ROREs) near the BMAL1 promoter. While REV‐ERBs inhibit the transcription of BMAL1, RORs promote the process. As such, REV‐ERBs show a strong circadian rhythm that is aligned with the rhythm of BMAL1. Additionally, D‐box binding protein (DBP), regulated by E‐box and the mammalian transcription factor E4 binding protein 4 (E4BP4; regulated by ROREs), accommodate the expression of PER gene through D‐box and, in turn, affect E‐box activity. Overall, these three cis‐acting elements coordinate a circadian cycle over approximately 24 h
Paper: Drivers of phenotypic variation in cartilage: Circadian clock genes. Xiaopeng Song, et al. J Cell Mol Med. 2021 Aug;25(16):7593-7601. PMC8358851, F1
Pathway figure: Drivers of phenotypic variation in cartilage: Circadian clock genes
